epimedin B
Mus musculus, Comparative Toxicogenomics Database, MeSH C106053

Interactions in context:
- [bavachin co-treated with epimedin B] results in increased susceptibility to TNF protein (PMID 37866487)

Effects on cell and tissue processes:
- [epimedin B co-treated with bavachin] results in increased cellular response to tumor necrosis factor, in Liver (PMID 37866487)
- [TNF protein co-treated with bavachin co-treated with epimedin B] affects ceramide metabolic process, in Liver (PMID 37866487)
- [[TNF protein co-treated with bavachin co-treated with epimedin B] affects ceramide metabolic process] which results in increased abundance of Ceramides, in Liver (PMID 37866487)
- [TNF protein co-treated with bavachin co-treated with epimedin B] results in increased leukocyte migration involved in inflammatory response, in Liver (PMID 37866487)
- [TNF protein co-treated with bavachin co-treated with epimedin B] results in increased necrotic cell death, in Hepatocytes (PMID 37866487)
- [TNF protein co-treated with bavachin co-treated with epimedin B] affects phosphatidylethanolamine metabolic process, in Liver (PMID 37866487)
- [[TNF protein co-treated with bavachin co-treated with epimedin B] affects phosphatidylethanolamine metabolic process] which results in increased abundance of Phosphatidylethanolamines, in Liver (PMID 37866487)
- [TNF protein co-treated with bavachin co-treated with epimedin B] affects triglyceride metabolic process, in Liver (PMID 37866487)
- [[TNF protein co-treated with bavachin co-treated with epimedin B] affects triglyceride metabolic process] which results in increased abundance of Triglycerides, in Liver (PMID 37866487)
